ACVR1+ACVR2B
Organism: Homo sapiens

Ligands in cell-cell communication lists:
- BMP5 (Bone morphogenetic protein 5): listed by CellChatDB (via LIANA), CellChatDB v2, CellPhoneDB (via LIANA), CellPhoneDB v5, ICELLNET (via LIANA), ICELLNET v2, LIANA consensus, OmniPath ligrecextra; BMP signalling; secreted signaling; KEGG: hsa04350; Signaling by BMP; ligand-receptor; Cytokine: TGF; stimulation; PMID 26893264, 22710174, 27481709
- BMP6 (Bone morphogenetic protein 6): listed by CellChatDB (via LIANA), CellChatDB v2, CellPhoneDB (via LIANA), CellPhoneDB v5, ICELLNET (via LIANA), ICELLNET v2, LIANA consensus, OmniPath ligrecextra; BMP signalling; secreted signaling; KEGG: hsa04350; Signaling by BMP; ligand-receptor; Cytokine: TGF; stimulation; PMID 26893264, 22710174, 27481709
- BMP7 (Bone morphogenetic protein 7): listed by CellChatDB (via LIANA), CellChatDB v2, CellPhoneDB (via LIANA), CellPhoneDB v5, ICELLNET (via LIANA), ICELLNET v2, LIANA consensus, OmniPath ligrecextra; BMP signalling; secreted signaling; KEGG: hsa04350; Signaling by BMP; ligand-receptor; Cytokine: TGF; stimulation; PMID 26893264, 22710174, 27481709
- BMP8A (Bone morphogenetic protein 8A): listed by CellChatDB (via LIANA), CellChatDB v2, CellPhoneDB (via LIANA), CellPhoneDB v5, ICELLNET (via LIANA), ICELLNET v2, LIANA consensus, OmniPath ligrecextra; BMP signalling; secreted signaling; KEGG: hsa04350; Signaling by BMP; ligand-receptor; Cytokine: TGF; stimulation; PMID 26893264, 22710174, 27481709
- BMP8B (Bone morphogenetic protein 8B): listed by CellChatDB (via LIANA), CellChatDB v2, ICELLNET (via LIANA), ICELLNET v2, LIANA consensus; BMP signalling; secreted signaling; KEGG: hsa04350; Cytokine: TGF; PMID 26893264, 27481709
- INHBA+INHBB: listed by CellPhoneDB (via LIANA), CellPhoneDB v5, LIANA consensus, OmniPath ligrecextra; Signaling by Inhibin/Activin; ligand-receptor; PMID 22710174
- INHA (Inhibin alpha chain): listed by CellPhoneDB v5, OmniPath ligrecextra; Signaling by Inhibin/Activin; ligand-receptor; PMID 22710174, 22991378
- BAMBI (BMP and activin membrane-bound inhibitor homolog): listed by OmniPath ligrecextra; inhibition
- INHA+INHBA: listed by OmniPath ligrecextra
- INHA+INHBB: listed by OmniPath ligrecextra
- INHBA (Inhibin beta A chain): listed by CellPhoneDB (via LIANA)
- INHBA+INHA: listed by CellPhoneDB v5; Signaling by Inhibin/Activin; ligand-receptor; PMID 22710174, 22991378
- INHBB (Inhibin beta B chain): listed by CellPhoneDB (via LIANA)
- INHBB+INHA: listed by CellPhoneDB v5; Signaling by Inhibin/Activin; ligand-receptor; PMID 22710174, 22991378